Codeine + [Reduced NADPH---hemoprotein reductase] + Oxygen <=> Norcodeine + Formaldehyde + [Oxidized NADPH---hemoprotein reductase] + H2O
KEGG reaction R08264

[Equation]
Codeine + [Reduced NADPH---hemoprotein reductase] + Oxygen <=> Norcodeine + Formaldehyde + [Oxidized NADPH---hemoprotein reductase] + H2O

[Compounds]
H2O (C00001, H2O)
Oxygen (C00007, O2)
Formaldehyde (C00067, CH2O)
[Reduced NADPH---hemoprotein reductase] (C03024)
[Oxidized NADPH---hemoprotein reductase] (C03161)
Codeine (C06174, C18H21NO3)
Norcodeine (C16576, C17H19NO3)

[Substrate-product pairs]
Codeine / Norcodeine (RC01198)
Formaldehyde / Codeine (RC02299)

[Pathways]
Drug metabolism - cytochrome P450 (map00982)

[Enzymes]
(EC 1.14.14.-)

[Orthologs]
cytochrome P450 family 3 subfamily A4 (CYP3A4, K17689): human CYP3A4

[Comment]
CYP3A4:N-demethylation
